Glycine biosynthesis in Thermococcus gammatolerans (strain DSM 15229 / JCM 11827 / EJ3)

Class: Amino-acid biosynthesis

Sub-pathway: glycine from L-serine
Step 1 of 1: Serine hydroxymethyltransferase, gene glyA (TGAM_1322), UniProt C5A6G2, EC 2.1.2.-
  Cofactors: pyridoxal 5'-phosphate
  Location: Cytoplasm
  Function: Catalyzes the reversible interconversion of serine and glycine with a modified folate serving as the one-carbon carrier. Also exhibits a pteridine-independent aldolase activity toward beta-hydroxyamino acids, producing glycine and aldehydes, via a retro-aldol mechanism.
  Evidence for the pathway: by sequence model
